MNXR187349: reaction in the MetaNetX namespace

Reaction: glycyl-SfmB + diphosphate + AMP = glycine + ATP + ACP
Not balanced or not checked.
Compounds:
- glycyl-SfmB (MNXM1091460; seedM:cpd37059), C16H30N4O9PS*2, charge 1, SMILES [*][NH2+][C@@H](COP(=O)([O-])OCC(C)(C)[C@@H](O)C(=O)NCCC(=O)NCCSC(=O)C[NH3+])C([*])=O
- diphosphate (MNXM11; chebi:33019), HO7P2, charge -3, SMILES [H]OP(=O)([O-])OP(=O)([O-])[O-]
- AMP (MNXM728294; chebi:456215), C10H12N5O7P, charge -2, SMILES NC1=NC=NC2=C1N=CN2[C@@H]1O[C@H](COP(=O)([O-])[O-])[C@@H](O)[C@H]1O
- glycine (MNXM29; chebi:57305), C2H5NO2, charge 0, SMILES [NH3+]CC(=O)[O-]
- ATP (MNXM3; chebi:30616), C10H12N5O13P3, charge -4, SMILES NC1=NC=NC2=C1N=CN2[C@@H]1O[C@H](COP(=O)([O-])OP(=O)([O-])OP(=O)([O-])[O-])[C@@H](O)[C@H]1O
- ACP (MNXM740696; seedM:cpd11493)

The same reaction in each source database:
- ModelSEED rxn47247: ATP + Glycine + ACP = PPi + AMP + glycyl-SfmB
